C1c-C1y:N1c+*-*+O2x:C1b+O1a-C1x+O1a; O1a-O2x:*-C1y:C1c-C1y
KEGG reaction class RC02536 (atom-type changes at the reaction centre, the different atoms and the matched atoms)

Substrate-product pairs
* 1-(Methylnitrosoamino)-4-(3-pyridinyl)-1,4-butanediol / 5-(3-Pyridyl)-2-hydroxytetrahydrofuran

Reactions
* 1-(Methylnitrosoamino)-4-(3-pyridinyl)-1,4-butanediol <=> 5-(3-Pyridyl)-2-hydroxytetrahydrofuran + N-Nitrosomethanamine (R09434)
